MNXR103786: RE3079

Reaction: diphosphate + AMP + (2R)-pristanoyl-CoA = 2,6,10,14-tetramethylpentadecanoate + ATP + CoA
Mass and charge balanced.

The same reaction in each source database:
- BiGG RE3079C (RE3079): AMP C10H12N5O7P + Diphosphate + (2R)-pristanoyl-CoA = ATP C10H12N5O13P3 + Coenzyme A + (2R,6S,10S)-pristanate
- BiGG RE3079X: AMP C10H12N5O7P + Diphosphate + (2R)-pristanoyl-CoA = ATP C10H12N5O13P3 + Coenzyme A + Pristanic acid
- VMH RE3079C: ATP + Coenzyme A + pristanic acid => AMP + Diphosphate + (2R)-pristanoyl-CoA
- VMH RE3079X: Coenzyme A + ATP + pristanic acid => AMP + Diphosphate + (2R)-pristanoyl-CoA
